L-tryptophan biosynthesis in Francisella tularensis subsp. tularensis (strain SCHU S4 / Schu 4)

Class: Amino-acid biosynthesis

Sub-pathway: L-tryptophan from chorismate
Step 5 of 5: Tryptophan synthase alpha chain, gene trpA (FTT_1772c), UniProt Q5NE80, EC 4.2.1.20
  (1S,2R)-1-C-(indol-3-yl)glycerol 3-phosphate + L-serine = D-glyceraldehyde 3-phosphate + L-tryptophan + H2O [RHEA:10532]
  Function: The alpha subunit is responsible for the aldol cleavage of indoleglycerol phosphate to indole and glyceraldehyde 3-phosphate.
  Evidence for the pathway: by sequence model
Step 5 of 5: Tryptophan synthase beta chain, gene trpB (FTT_1773c), UniProt Q5NE79, EC 4.2.1.20
  (1S,2R)-1-C-(indol-3-yl)glycerol 3-phosphate + L-serine = D-glyceraldehyde 3-phosphate + L-tryptophan + H2O [RHEA:10532]
  Cofactors: pyridoxal 5'-phosphate
  Function: The beta subunit is responsible for the synthesis of L-tryptophan from indole and L-serine.
  Evidence for the pathway: by sequence model
